Enzyme: glutarate dioxygenase
EC 1.14.11.64
Class: Oxidoreductases > Acting on paired donors, with incorporation or reduction of molecular oxygen > With 2-oxoglutarate as one donor, and incorporation of one atom of oxygen into each donor
Systematic name: glutarate, 2-oxoglutarate:oxygen oxidoreductase ((S)-2-hydroxyglutarate-forming)
Also called: csiD (gene name)

## Reaction
* glutarate + 2-oxoglutarate + O2 = (S)-2-hydroxyglutarate + succinate + CO2

## Reactions in KEGG
* Glutarate + 2-Oxoglutarate + Oxygen <=> (S)-2-Hydroxyglutarate + Succinate + CO2 (R12216)

## Substrates
* glutarate; 2-oxoglutarate; O2

## Products
* (S)-2-hydroxyglutarate; succinate; CO2

## Pathways
* Lysine degradation (map00310)
* Metabolic pathways (map01100)

## Comment
* Requires iron(II). The enzyme, characterized from the bacteria Escherichia coli and Pseudomonas putida, participates in L-lysine degradation in many bacteria. It provides an alternative route for L-glutarate degradation that does not proceed via CoA-activated intermediates.

## Orthologs
* glutarate dioxygenase (csiD, K15737): E. coli glaH

## History
* EC 1.14.11.64 created 2019

## References
* Knorr S et al. Widespread bacterial lysine degradation proceeding via glutarate and L-2-hydroxyglutarate. Nat Commun 9:5071 (2018) PMID:30498244
* Zhang M et al. Increased glutarate production by blocking the glutaryl-CoA dehydrogenation pathway and a catabolic pathway involving L-2-hydroxyglutarate. Nat Commun 9:2114 (2018) PMID:29844506
